A human gene variant entry

[Variations]
mutations; OmimVar: 608283

[Networks]
Cytoskeleton in neurons (nt06541)

[Diseases]
Congenital fibrosis of the extraocular muscles (H00838)

This variant is KIF21A gain-of-function mutation.
KEGG variant 55605v1, Homo sapiens
Type: Gain of function
Gene: KIF21A  kinesin-like protein KIF21A isoform 1

[References]
Cheng L et al. Human CFEOM1 mutations attenuate KIF21A autoinhibition and cause oculomotor axon stalling. Neuron 82:334-49 (2014) PMID:24656932
